Pathway: L-tryptophan degradation via pyruvate pathway
Organism: Halobacterium salinarum (strain ATCC 700922 / JCM 11081 / NRC-1) (Halobacterium halobium)

Class: Amino-acid degradation

Sub-pathway: indole and pyruvate from L-tryptophan
Step 1 of 1: Probable tryptophanase, gene tnaA (VNG_2373G), UniProt Q9HMV2, EC 4.1.99.1
  L-tryptophan + H2O = indole + pyruvate + NH4(+) [RHEA:19553]
  Cofactors: pyridoxal 5'-phosphate
